Pathway figure: Regulation of the life cycle of HPVs by differentiation and the DNA damage response
Paper: Regulation of the life cycle of HPVs by differentiation and the DNA damage response. Shiyuan Hong, et al. Future Microbiol. ;8:1547-1557. PMC3951404, Figure 3

Caption: STAT-5 has important roles in cell proliferation, apoptosis and differentiation. Normally, the cytoplasmic forms of STAT-5 are phosphorylated upon stimulation with cytokines, such as GM-CSF and IL-6. The activated form of STAT-5 translocates into the nucleus to turn on downstream genes, such as PPARγ. Upon HPV infection, HPV activates STAT-5 in the absence of exogenous cytokines. The phosphorylated STAT-5 induces increased levels of PPARγ in HPV-positive cells, which activates the ATM DNA damage pathway. The ATM DNA damage is necessary for HPV genome amplification. E7 induces activation of ATM, which then turns on downstream effectors, such as BRCA1, CHK2 and p53, leading to cell cycle arrest and HPV amplification.P: Phosphate.
